Targeting EPC expansion as a novel therapeutic strategy
Tumor Immune Evasion Induced by Dysregulation of Erythroid Progenitor Cells Development. Tomasz M. Grzywa, et al. Cancers (Basel). 2021 Feb;13(4):870. PMC7922079, F4

Targeting EPC expansion as a novel therapeutic strategy. Cancer-induced dysregulation of erythropoiesis resulting in the differentiation arrest of EPCs and their expansion may be diminished by different agents. Inhibitors of (1) transforming growth factor β (TGF-β) and (2) BMP signaling rescue maturation arrest. (3) Caspases inhibitors inhibit GATA1 cleavage triggered by the inflammasome. (4) P38 inhibitors promote differentiation and decrease the apoptosis of EPCs. (5) JAK inhibitors decrease activation of EPO-induced signaling, which decreases EPCs expansion. (6) mTOR inhibitors and inducers of FoxO3 promote differentiation of early-stage EPCs. (7) Increasing serotonin (5-HT) concentration with either selective serotonin reuptake inhibitors (SSRIs) or inhibitors of the kynurenine metabolism pathway promotes differentiation of EPCs. (8) Enasidenib, an inhibitor of mutated IDH2 promotes terminal differentiation of EPCs.

Text mining of the figure suggests these Homo sapiens genes: GATA1, JAK2, MTOR, IDH2, TPH1
Text mining of the figure suggests these Mus musculus genes: Gata1, Jak2, Mtor, Epor, Idh2, Tph1
